conserved hypothetical protein (PA5310); also called ymdC

Organism: Pseudomonas aeruginosa PAO1
Location: Unknown
General function: metabolic process
Specific function: catalytic activity

Gene Ontology
Function: catalytic activity
Process: metabolic process